AMP biosynthesis via de novo pathway in Desulforudis audaxviator (strain MP104C)

Class: Purine metabolism

Sub-pathway: AMP from IMP
Step 1 of 2: Adenylosuccinate synthetase, gene purA (Daud_2209), UniProt B1I6P8, EC 6.3.4.4
  IMP + L-aspartate + GTP = N(6)-(1,2-dicarboxyethyl)-AMP + GDP + phosphate + 2 H(+) [RHEA:15753]
  Cofactors: Mg(2+)
  Location: Cytoplasm
  Function: Plays an important role in the de novo pathway of purine nucleotide biosynthesis. Catalyzes the first committed step in the biosynthesis of AMP from IMP.
  Evidence for the pathway: by sequence model
